EC 3.5.1.11: penicillin amidase (BRENDA) (part 3 of 7)
Reaction: penicillin + H2O = a carboxylate + 6-aminopenicillanate

Terreni, M.; Ubiali, D.; Pagani, G.; Hernandez-Justiz, O.; Fernandez-Lafuente, R.; Guisan, J.M. Penicillin G acylase catalyzed acylation of 7-ACA in aqueous two-phase systems using kinetically and thermodynamically controlled strategies: improved enzymatic synthesis of 7-[(1-hydroxy-1-phenyl)-acetamido]-3-acetoxymethyl-D3-cephem-4-carboxylic acid (2005), Enzyme Microb. Technol., 36, 672-679.
Organisms: Escherichia coli
Substrates and products: 7-aminocephalosporanic acid + (R)-mandelic acid -> 7-[(1-hydroxy-1-phenyl)-acetamido]-3-acetoxymethyl-D3-cephem-4-carboxylic acid
Application: synthesis (improved synthesis of 3-functionalized cephalosporins by enzyme in polyethylene glycol-ammonium sulfate aqueous two-phase systems. Best results are achieved using PEG 600, 80% in water, equilibrated with 4 M ammonium sulfate. Acylation product is completely partitioned in the PEG phase, whereas the substrates maintain a suitable concentration in the enzyme environment. Use for synthesis of cefamandole and cefonicid)

Wen, Y.; Feng, M.; Yuan, Z.; Zhou, P. Expression and overproduction of recombinant penicillin G acylase from Kluyvera citrophila in Escherichia coli (2005), Enzyme Microb. Technol., 37, 233-237.
Organisms: Kluyvera cryocrescens
Protein: expression in Escherichia coli
Application: synthesis (optimization of culture conditions for overexpression of Kluyvera citrophila enzyme in Escherichia coli. Highest enzyme activity is obtained at 28°C in TB medium only when culture pH value is close to its original pH of about 7.3)

Guncheva, M.; Ivanov, I.; Galunsky, B.; Stambolieva, N.; Kaneti, J. Kinetic studies and molecular modelling attribute a crucial role in the specificity and stereoselectivity of penicillin acylase to the pair ArgA145-ArgB263 (2004), Eur. J. Biochem., 271, 2272-2279.
Organisms: Escherichia coli
Substrates and products: 2-phenylacetamidobenzoic acid + H2O -> phenylacetate + 2-aminobenzoic acid; 3-phenylacetamidobenzoic acid + H2O -> phenylacetate + 3-aminobenzoic acid; 4-phenylacetamidobenzoic acid + H2O -> phenylacetate + 4-aminobenzoic acid; 6-nitro-3-[(phenylacetyl)amino]benzoic acid + H2O -> 3-amino-6-nitrobenzoic acid + phenylacetic acid; N-(5-nitro-2-pyridyl)-phenylacetamide + H2O -> phenylacetate + 5-nitropyridin-2-amine; penicillin G + H2O -> 6-aminopenicillanic acid + phenylacetic acid; phenylacetamide + H2O -> phenylacetate + NH3; phenylacetate 4-nitroanilide + H2O -> phenylacetic acid + 4-nitrolaniline; phenylacetyl-2-naphthylamide + H2O -> phenylacetate + 2-naphthylamine; phenylacetyl-7-amido-4-methylcoumarin + H2O -> phenylacetate + 7-amino-4-methylcoumarin
KM: 0.00001 mM for penicillin G (25°C, pH 7.0, 10% dimethylsulfoxide); 0.000012 mM for phenylacetyl-7-amido-4-methylcoumarin (25°C, pH 7.0, 10% dimethylsulfoxide); 0.000015 mM for 6-nitro-3-[(phenylacetyl)amino]benzoic acid (25°C, pH 7.0, 10% dimethylsulfoxide); 0.0002 mM for phenylacetamide (25°C, pH 7.0, 10% dimethylsulfoxide); 0.0002 mM for phenylacetyl-2-naphthylamide (25°C, pH 7.0, 10% dimethylsulfoxide); 0.0003 mM for 4-phenylacetamidobenzoic acid (25°C, pH 7.0, 10% dimethylsulfoxide); 0.0004 mM for phenylacetate 4-nitroanilide (25°C, pH 7.0, 10% dimethylsulfoxide); 0.0004 mM for 3-phenylacetamidobenzoic acid (25°C, pH 7.0, 10% dimethylsulfoxide); 0.00051 mM for N-(5-nitro-2-pyridyl)-phenylacetamide (25°C, pH 7.0, 10% dimethylsulfoxide); 0.00063 mM for 2-phenylacetamidobenzoic acid (25°C, pH 7.0, 10% dimethylsulfoxide)
kcat: 1.9 s-1 for phenylacetyl-2-naphthylamide (25°C, pH 7.0, 10% dimethylsulfoxide); 2.3 s-1 for 2-phenylacetamidobenzoic acid (25°C, pH 7.0, 10% dimethylsulfoxide); 2.5 s-1 for 3-phenylacetamidobenzoic acid (25°C, pH 7.0, 10% dimethylsulfoxide); 3 s-1 for 4-phenylacetamidobenzoic acid (25°C, pH 7.0, 10% dimethylsulfoxide); 3.2 s-1 for phenylacetyl-7-amido-4-methylcoumarin (25°C, pH 7.0, 10% dimethylsulfoxide); 7.8 s-1 for N-(5-nitro-2-pyridyl)-phenylacetamide (25°C, pH 7.0, 10% dimethylsulfoxide); 20 s-1 for 6-nitro-3-[(phenylacetyl)amino]benzoic acid (25°C, pH 7.0, 10% dimethylsulfoxide); 20 s-1 for phenylacetate 4-nitroanilide (25°C, pH 7.0, 10% dimethylsulfoxide); 50 s-1 for penicillin G (25°C, pH 7.0, 10% dimethylsulfoxide); 50 s-1 for phenylacetamide (25°C, pH 7.0, 10% dimethylsulfoxide)

Viegas, S.C.; Schmidt, D.; Kasche, V.; Arraiano, C.M.; Ignatova, Z. Effect of the increased stability of the penicillin amidase mRNA on the protein expression levels (2005), FEBS Lett., 579, 5069-5073.
Organisms: Escherichia coli
Protein: non-proportional correlation between increased enzyme mRNA longevity and amount of active enzyme. Deletion of endonuclease RNase F results in fourfold stabilization of enzyme mRNA
Localisation: periplasm

Kim, J.; Kang, H.; Kim, E.; Kim, J.; Koo, Y. One-step purification of poly-His tagged penicillin G acylase expressed in E. coli (2004), J. Microbiol. Biotechnol., 14, 231-236.
Organisms: Escherichia coli
Substrates and products: penicillin G + H2O -> 6-aminopenicillanic acid + phenylacetic acid
Specific activity: 38.5 µmol/min/mg (40°C)
Purification: purification of His-tagged enzyme secreted into periplasmic psace by immobilized metal-ion affnity chromatography. Maximum specific activity of enzyme is 38.5 U/mg, yield is 70%
Application: synthesis (purification of His-tagged enzyme secreted into periplasmic space by immobilized metal-ion affnity chromatography. Maximum specific activity of enzyme is 38.5 U/mg, yield is 70%)

Ribeiro, M.P.; Ferreira, A.L.; Giordano, R.L.; Giordano, R.C. Selectivity of the enzymatic synthesis of ampicillin by E. coli PGA in the presence of high concentrations of substrates (2005), J. Mol. Catal. B, 33, 81-86.
Organisms: Escherichia coli
Substrates and products: D-phenylglycine methyl ester + 6-aminopenicillic acid <=> ampicillin + methanol (high ratio of synthesis to hydrolysis at up to 200 mM 6-aminopenicillic acid and 500 mM D-phenylglycine methyl ester at 25°C and pH 6.5. When concentration of 6-aminopenicillic acid reaches saturation, rate of hydrolysis tends toward zero)
Application: synthesis (synthesis of ampicillin. High ratio of synthesis to hydrolysis at up to 200 mM 6-aminopenicillic acid and 500 mM D-phenylglycine methyl ester at 25°C and pH 6.5. When concentration of 6-aminopenicillic acid reaches saturation, rate of hydrolysis tends toward zero)

Alkema, W.B.; Hensgens, C.M.; Snijder, H.J.; Keizer, E.; Dijkstra, B.W.; Janssen, D.B. Structural and kinetic studies on ligand binding in wild-type and active-site mutants of penicillin acylase (2004), Protein Eng. Des. Sel., 17, 473-480.
Organisms: Escherichia coli
Reaction and mechanism: penicillin + H2O = a carboxylate + 6-aminopenicillanate (F24 in beta-subunit has a fixed position, whereas F146 of alpha-subunit acts as a flexible lid on the binding site)
Substrates and products: D-2-nitro-5[(phenylglycyl)amino]benzoic acid + H2O -> ?
Inhibitors (-): (R)-alpha-ethylphenylacetic acid; (R)-alpha-hydroxyphenylacetic acid; (R)-alpha-methylphenylacetic acid; (R)-phenylglycinamide; (R)-phenylglycine; (S)-alpha-ethylphenylacetic acid; (S)-alpha-hydroxyphenylacetic acid; (S)-alpha-methylphenylacetic acid; phenylacetamide; phenylacetic acid
Ki: 0.03 mM for phenylacetic acid (mutant F146Y, pH 7.0, 30°C); 0.05 mM for phenylacetamide (mutant F146Y, pH 7.0, 30°C); 0.06 mM for phenylacetic acid (wild-type, pH 7.0, 30°C); 0.076 mM for (R)-alpha-methylphenylacetic acid (mutant F146Y/F24A, pH 7.0, 30°C); 0.124 mM for (R)-alpha-methylphenylacetic acid (mutant F24A, pH 7.0, 30°C); 0.2 mM for phenylacetamide (wild-type, pH 7.0, 30°C); 0.2 mM for (R)-alpha-methylphenylacetic acid (mutant F146Y, pH 7.0, 30°C); 0.276 mM for (R)-alpha-ethylphenylacetic acid (mutant F146Y/F24A, pH 7.0, 30°C); 0.36 mM for (S)-alpha-methylphenylacetic acid (mutant F146Y/F24A, pH 7.0, 30°C); 0.37 mM for (S)-alpha-ethylphenylacetic acid (mutant F146Y/F24A, pH 7.0, 30°C); 0.4 mM for (R)-alpha-ethylphenylacetic acid (mutant F24A, pH 7.0, 30°C); 0.47 mM for (R)-alpha-methylphenylacetic acid (wild-type, pH 7.0, 30°C); 0.5 mM for (S)-alpha-methylphenylacetic acid (mutant F146Y, pH 7.0, 30°C); 1 mM for (S)-alpha-ethylphenylacetic acid (mutant F146Y, pH 7.0, 30°C); 1 mM for phenylacetic acid (mutant F146Y/F24A, pH 7.0, 30°C); 1.1 mM for (S)-alpha-methylphenylacetic acid (wild-type, pH 7.0, 30°C); 1.1 mM for phenylacetic acid (mutant F24A, pH 7.0, 30°C); 1.1 mM for (S)-alpha-ethylphenylacetic acid (mutant F24A, pH 7.0, 30°C); 1.5 mM for phenylacetamide (mutant F146Y/F24A, pH 7.0, 30°C); 1.5 mM for (S)-alpha-methylphenylacetic acid (mutant F24A, pH 7.0, 30°C); 2-5 mM for (R)-phenylglycinamide (mutant F24A, pH 7.0, 30°C); 2 mM for phenylacetamide (mutant F24A, pH 7.0, 30°C); 2.1 mM for (S)-alpha-ethylphenylacetic acid (wild-type, pH 7.0, 30°C); 3.3 mM for (R)-alpha-ethylphenylacetic acid (mutant F146Y, pH 7.0, 30°C); 3.5 mM for (R)-alpha-hydroxyphenylacetic acid (mutant F24A, pH 7.0, 30°C); 4 mM for (R)-phenylglycinamide (mutant F146Y, pH 7.0, 30°C); 4.05 mM for (S)-alpha-hydroxyphenylacetic acid (mutant F146Y, pH 7.0, 30°C); 5.7 mM for (R)-alpha-ethylphenylacetic acid (wild-type, pH 7.0, 30°C); 5.7 mM for (S)-alpha-hydroxyphenylacetic acid (mutant F24A, pH 7.0, 30°C); 6.2 mM for (R)-alpha-hydroxyphenylacetic acid (mutant F146Y/F24A, pH 7.0, 30°C); 8.2 mM for (S)-alpha-hydroxyphenylacetic acid (mutant F146Y/F24A, pH 7.0, 30°C); 10 mM for (S)-alpha-hydroxyphenylacetic acid (wild-type, pH 7.0, 30°C); 13 mM for (R)-alpha-hydroxyphenylacetic acid (mutant F146Y, pH 7.0, 30°C); 15 mM for (R)-phenylglycinamide (mutant F146Y/F24A, pH 7.0, 30°C); 31 mM for (R)-alpha-hydroxyphenylacetic acid (wild-type, pH 7.0, 30°C); 40 mM for (R)-phenylglycinamide (wild-type, pH 7.0, 30°C)
Variants: F146Y (alpha-subunit, increased affinity for Calpha-substituted substrates); F146Y/F24A (mutation F24Y in beta-, F146Y in alpha-subunit, increased affinity for Calpha-substituted substrates); F24A (beta-subunit, increased affinity for Calpha-substituted substrates, 20fold reduced affinity for phenylacetic acid)
Crystal structure: both wild-type and mutants F146Y, F24Y, F146Y/F24Y

Wen, Y.; Shi, X.; Yuan, Z.; Zhou, P. Expression, purification, and characterization of His-tagged penicillin G acylase from Kluyvera citrophila in Escherichia coli (2004), Protein Expr. Purif., 38, 24-28.
Organisms: Kluyvera cryocrescens
Protein: recombinant enzyme
Substrates and products: 6-nitro-3-phenylacetamide benzoic acid + H2O -> 3-amino-6-nitrobenzoic acid + phenylacetic acid
KM: 0.0176 mM for 6-nitro-3-phenylacetamide benzoic acid (pH 7.5, 37°C)
Specific activity: 35.3 µmol/min/mg (pH 7.5, 37°C)
Subunits: x * 23000, alpha-subunit, + x * 62000, beta-subunit, SDS-PAGE
Molecular weight: 23000 Da (x * 23000, alpha-subunit, + x * 62000, beta-subunit, SDS-PAGE); 62000 Da (x * 23000, alpha-subunit, + x * 62000, beta-subunit, SDS-PAGE)
pH optimum: 8.5
pH range: 4 (more than 40% of maximum activity); 5-10 (plateau of activity within this range)
Temperature optimum: 55 °C
Thermal stability: 4 °C (stable for at least 10 days); 22 °C (10 days, 76% residual activity); 40 °C (degradation above); 60 °C (30 min, complete loss of activity)
Purification: His-tagged enzyme expressed in Escherichia coli

Cheng, T.; Chen, M.; Zheng, H.; Wang, J.; Yang, S.; Jiang, W. Expression and purification of penicillin G acylase enzymes from four different micro-organisms, and a comparative evaluation of their synthesis/hydrolysis ratios for cephalexin (2006), Protein Expr. Purif., 46, 107-113.
Organisms: Alcaligenes faecalis, Escherichia coli, Kluyvera cryocrescens, Providencia rettgeri
Substrates and products: D-phenylglycine amide + 7-aminodesacetoxycephalosporanic acid <=> cephalexin + NH3 (kinetically controlled synthesis) [Alcaligenes faecalis, Escherichia coli, Providencia rettgeri, Kluyvera cryocrescens]
Specific activity: 1975 µmol/min/mg (30°C, pH 7.0) [Providencia rettgeri]; 12840 µmol/min/mg (30°C, pH 7.0, high intrinsic synthseis/hydrolysis ratio) [Kluyvera cryocrescens]; 17990 µmol/min/mg (30°C, pH 7.0) [Alcaligenes faecalis]; 22240 µmol/min/mg (30°C, pH 7.0) [Escherichia coli]
Purification: His-tagged recombinant enzyme [Alcaligenes faecalis, Escherichia coli, Providencia rettgeri, Kluyvera cryocrescens]

Wang, T.; Zhu, H.; Ma, X.; Ma, Y.; Wei, D. Structure-based stabilization of an enzyme: the case of penicillin acylase from Alcaligenes faecalis (2006), Protein Pept. Lett., 13, 177-183.
Organisms: Alcaligenes faecalis
Variants: Q3C/P751C (temperature optimum is three degrees higher than for wild-type. Half-life of mutant at 55°C is increased by 50%)
Crystal structure: comparative modeling of structure

Pinotti, L.M.; Silva, A.F.; Silva, R.G.; Giordano, R.L. Study of different media for production of penicillin G acylase from Bacillus megaterium ATCC 14945 (2000), Appl. Biochem. Biotechnol., 84-86, 655-663.
Organisms: Priestia megaterium
Protein: strain ATCC 14945, enzyme production is repressed when glucose is added to the culture medium, best enzyme production when cultured on casein (hydrolyzed using Alcalase) and fresh cheese whey
Natural substrates and products: penicillin G + H2O -> 6-aminopenicillanic acid + phenylacetic acid (enzyme specific for penicillin G)
Localisation: extracellular
Application: synthesis (production of 6-aminopenicillanate as precursor for the production of semi-synthetic beta-lactam derivatives)
Names used: penicillin G acylase; PGA

Pinotti, L.M.; Silva, R.G.; Giordano, R.C.; Giordano, R.L. Inoculum studies in production of penicillin G acylase by Bacillus megaterium ATCC 14945 (2002), Appl. Biochem. Biotechnol., 98-100, 679-686.
Organisms: Priestia megaterium
Protein: strain ATCC 14945
Natural substrates and products: penicillin G + H2O -> 6-aminopenicillanic acid + phenylacetic acid
Localisation: extracellular
Application: synthesis (production of 6-aminopenicillanate as precursor for the production of semi-synthetic beta-lactam derivatives)
Names used: penicillin G acylase; PGA

Wang, J.; Zhang, Q.; Huang, H.; Yuan, Z.; Ding, D.; Yang, S.; Jiang, W. Increasing synthetic performance of penicillin G acylase from Bacillus megaterium by site-directed mutagenesis (2007), Appl. Microbiol. Biotechnol., 74, 1023-1030.
Organisms: Priestia megaterium
Natural substrates and products: penicillin G + H2O -> 6-aminopenicillanic acid + phenylacetic acid
Substrates and products: 6-nitro-3-(phenylacetamido)benzoic acid + H2O -> phenylacetic acid + 5-amino-2-nitrobenzoic acid; 7-amino-desacetoxycephalosporanic acid + D-phenylglycine amide <=> cephalexin (high reactant concentrations); cephalosporin G + H2O -> 7-amino-desacetoxycephalosporanic acid + phenylacetic acid
Specific activity: 0.01 µmol/min/mg (nitrophenylacetylaminobenzoic acid as substrate, purified F145A mutant enzyme, 37°C); 0.04 µmol/min/mg (nitrophenylacetylaminobenzoic acid as substrate, purified F145L mutant enzyme, 37°C); 0.85 µmol/min/mg (7-amino-desacetoxycephalosporanic acid + D-phenylglycine amide as substrates, purified Y144R mutant enzyme, 30°C, pH 7.0); 0.904 µmol/min/mg (7-amino-desacetoxycephalosporanic acid + D-phenylglycine amide as substrates, purified Y144R/V24F mutant enzyme, 30°C, pH 7.0); 1.22 µmol/min/mg (nitrophenylacetylaminobenzoic acid as substrate, purified Y144R/V24F mutant enzyme, 37°C); 1.48 µmol/min/mg (7-amino-desacetoxycephalosporanic acid + D-phenylglycine amide as substrates, purified V24F mutant enzyme, 30°C, pH 7.0); 1.49 µmol/min/mg (7-amino-desacetoxycephalosporanic acid + D-phenylglycine amide as substrates, purified native enzyme, 30°C, pH 7.0); 1.94 µmol/min/mg (7-amino-desacetoxycephalosporanic acid + D-phenylglycine amide as substrates, purified F145Y mutant enzyme, 30°C, pH 7.0); 3.35 µmol/min/mg (nitrophenylacetylaminobenzoic acid as substrate, purified V24F mutant enzyme, 37°C); 9.73 µmol/min/mg (nitrophenylacetylaminobenzoic acid as substrate, purified F145Y mutant enzyme, 37°C); 22.1 µmol/min/mg (nitrophenylacetylaminobenzoic acid as substrate, purified Y144R mutant enzyme, 37°C); 30.6 µmol/min/mg (nitrophenylacetylaminobenzoic acid as substrate, purified native enzyme, 37°C)
Localisation: extracellular
Variants: F145A (alpha chain, no formation of cephalexin, no activity with nitrophenylacetylaminobenzoic acid); F145L (alpha chain, no formation of cephalexin, no activity with nitrophenylacetylaminobenzoic acid); F145Y (alpha chain, slightly increased formation of cephalexin, 32% of nitrophenylacetylaminobenzoic acid hydrolyzing activity); V24F (beta chain, no effect on the formation of cephalexin, 11% of nitrophenylacetylaminobenzoic acid hydrolyzing activity); Y144R (alpha chain, reduced formation of cephalexin, 72% of nitrophenylacetylaminobenzoic acid hydrolyzing activity); Y144R/V24F (Y144R on alpha chain, V24F on beta chain, reduced formation of cephalexin, 4% of nitrophenylacetylaminobenzoic acid hydrolyzing activity)
Subunits: alpha and beta chain
Cloning: native and mutant proteins expresses in Bacillus subtilis WB600
Purification: native and mutant proteins
Application: synthesis (production of 6-aminopenicillanate and 7-amino-desacetoxycephalosporanic acid as precursor for the production of semi-synthetic beta-lactam derivatives)
Names used: BmPGA; penicillin G acylase

Illanes, A.; Torres, R.; Cartagena, O.; Ruiz, A. Evaluation of penicillin acylase production by two strains of Bacillus megaterium (1993), Biol. Res., 26, 357-364.
Organisms: Priestia megaterium
Protein: strain ATCC 14945 and ATCC 14946, enzyme production is induced by phenylacetic acid, addition of glucose to the culture medium severely represses enzyme production in strain ATCC 14945 but not in ATCC 14946, higher activities using complex compared with defined medium
Natural substrates and products: penicillin G + H2O <=> phenylacetic acid + 6-aminopenicillanate (catalysis of the reverse reaction at low pH or low water activity); penicillin V + H2O -> phenoxyacetic acid + 6-aminopenicillanate
Localisation: extracellular
pH optimum: 8 (broad optimum)
pH range: 5-10 (steep increase in activity up to pH 6.5, approximately 75% of activity at pH 10)
Temperature optimum: 57 °C (unstable at optimum temperature)
Temperature range: 20-60 °C; 37 °C (75% of maximum activity)
pH stability: 5-9 (almost fully stable upon incubation at 37°C)
Thermal stability: 40 °C (fully stable at temperatures up to 40°C upon 1 h incubation at 8.5°C); 50 °C (60% of initial activity lost upon 1 h incubation at 8.5°C); 57 °C (unstable at the optimum temperature); 60 °C (almost complete inactivation upon 1 h incubation at 8.5°C)
Purification: patial
Application: synthesis (production of 6-aminopenicillanate as precursor for the production of semi-synthetic beta-lactam derivatives)
Names used: PA; Penicillin amidohydrolase

Acevedo, F.; Cooney, C.L. Pencillin amidase production by Bacillus megaterium (1973), Biotechnol. Bioeng., 15, 493-503.
Organisms: Priestia megaterium
Protein: strain ATCC 14945, grown on minimal medium containing histidine as sole nitrogen source, enzyme production is inducible using phenylacetic acid, sulfur limitation in the growth medium is better tolerated than nitrogen or phosphor limitation
Natural substrates and products: benzylpenicillin + H2O -> phenylacetic acid + 6-aminopenicillanate
Localisation: extracellular
Application: synthesis (production of 6-aminopenicillanate as precursor for the production of semi-synthetic beta-lactam derivatives)
Names used: penicillin G acylase; PGA

Zhang, L.F.; Li, Z.W.; Zhang, Q.J. Cloning and expression of penicillin G acylase gene in Bacillus megaterium (1991), Chin. J. Biotechnol., 7, 63-72.
Organisms: Priestia megaterium, Priestia megaterium BM1
Natural substrates and products: penicillin G + H2O -> 6-aminopenicillanic acid + phenylacetic acid [Priestia megaterium, Priestia megaterium BM1]
Substrates and products: 3-nitro-6-phenylacetaminobenzoic acid + H2O -> ? [Priestia megaterium, Priestia megaterium BM1]
Localisation: extracellular [Priestia megaterium]
Cloning: expressed in Escherichia coli MC1061 [Priestia megaterium]
Names used: penicillin G acylase [Priestia megaterium]; PGA [Priestia megaterium]

Martin, L.; Prieto, M.A.; Cortes, E.; Garcia, J.L. Cloning and sequencing of the pac gene encoding the penicillin G acylase of Bacillus megaterium ATCC 14945 (1995), FEMS Microbiol. Lett., 125, 287-292.
Organisms: Priestia megaterium
Protein: pac (Q60136) (penicillin G acylase precursor; strain ATCC 14945)
Natural substrates and products: penicillin + H2O -> a carboxylate + 6-aminopenicillanate
Substrates and products: penicillin G + H2O -> phenylacetic acid + 6-aminopenicillanate
Localisation: extracellular
Cloning: expressed in Escherichia coli HB101, enzyme is expressed as cytoplasmic enzyme, enzyme production not inducible by phenylacetic acid, expressed in Escherichia coli TG1, enzyme production inducible by addition of IPTG, intracellular expression
Application: synthesis (production of 6-aminopenicillanate as precursor for the production of semi-synthetic beta-lactam derivatives)
Names used: penicillin G acylase; PGA

Panbangred, W.; Weeradechapon, K.; Udomvaraphant, S.; Fujiyama, K.; Meevootisom, V. High expression of the penicillin G acylase gene (pac) from Bacillus megaterium UN1 in its own pac minus mutant (2000), J. Appl. Microbiol., 89, 152-157.
Organisms: Priestia megaterium
Protein: strain UN1 and enzyme deficient strain UN-cat
Natural substrates and products: penicillin G + H2O -> 6-aminopenicillanic acid + phenylacetic acid
Localisation: extracellular
Subunits: dimer (1 * 27000 + 1 * 57000, alpha, beta, SDS-PAGE, the alpha and beta subunits range from residue 25 to 265 and from 266 to 802)
Molecular weight: 27000 Da (1 * 27000 + 1 * 57000, alpha, beta, SDS-PAGE, the alpha and beta subunits range from residue 25 to 265 and from 266 to 802); 57000 Da (1 * 27000 + 1 * 57000, alpha, beta, SDS-PAGE, the alpha and beta subunits range from residue 25 to 265 and from 266 to 802)
Cloning: expressed in enzyme deficient Bacillus megaterium strain UN-cat, 20fold higher expression rate than in host strain
Purification: recombinant enzyme from Bacillus megaterium UN-cat
Application: synthesis (production of 6-aminopenicillanate as precursor for the production of semi-synthetic beta-lactam derivatives)
Names used: PAC; penicillin G acylase

Chiang, C.; Bennett, R.E. Purification and properties of penicillin amidase from Bacillus megaterium (1967), J. Bacteriol., 93, 302-308.
Organisms: Priestia megaterium, Priestia megaterium 14945
Natural substrates and products: benzylpenicillin + H2O -> phenylacetic acid + 6-aminopenicillanate (highly specific) [Priestia megaterium, Priestia megaterium 14945]
Substrates and products: allylmercaptomethylpenicillin + H2O -> ? (poor substrate) [Priestia megaterium]; benzylpenicillin + H2O -> phenylacetic acid + 6-aminopenicillanate (complete hydrolysis at low substrate concentrations) [Priestia megaterium, Priestia megaterium 14945]; beta-(alpha-toluylamido)-propionic acid + H2O -> ? (poor substrate) [Priestia megaterium]; D,L-N-phenylacetylalanine + H2O -> ? (poor substrate) [Priestia megaterium]; delta2-pentenylpenicillin + H2O -> ? (poor substrate) [Priestia megaterium]; ethylthiomethylpenicillin + H2O -> ? (poor substrate) [Priestia megaterium]; no activity with n-heptylpenicillin, 2-(phenylthio)-ethylpenicillin, dimethoxyphenylpenicillin, and 5-methyl-3-phenyl-4-isoxazolylpenicillin [Priestia megaterium, Priestia megaterium 14945]; N-methylphenylacetamide + H2O -> ? (poor substrate) [Priestia megaterium]; penicillin V + H2O -> 6-aminopenicillanic acid + phenoxyacetic acid (poor substrate) [Priestia megaterium, Priestia megaterium 14945]; phenoxyethylpenicillin + H2O -> 3-phenoxypropanoic acid + 6-aminopenicillanic acid (poor substrate) [Priestia megaterium]; phenylacetamide + H2O -> ? (poor substrate) [Priestia megaterium, Priestia megaterium 14945]; phenylacetamide + H2O -> NH3 + ? (poor substrate) [Priestia megaterium]
Metals and ions: no stimulation with divalent metal ions [Priestia megaterium]
Inhibitors (-): 6-aminopenicillanate (product inhibition) [Priestia megaterium]; Co2+ [Priestia megaterium]; Fe2+ [Priestia megaterium]; Mn2+ [Priestia megaterium]; no inhibition with sulfhydryl reagents [Priestia megaterium]; Ni2+ [Priestia megaterium]; phenylacetic acid (product inhibition, competitve) [Priestia megaterium]
Ki: 26 mM for 6-aminopenicillanate (37°C, pH 8.7) [Priestia megaterium]; 450 mM for phenylacetic acid (37°C, pH 8.7) [Priestia megaterium]
KM: 4.5 mM for benzylpenicillin (37°C, pH 8.7) [Priestia megaterium]
Specific activity: 31.7 µmol/min/mg (substrate benzylpenicillin, purified enzyme, 37°C, pH 8.7) [Priestia megaterium]
Localisation: extracellular [Priestia megaterium]
Molecular weight: 120000 Da (sedimentation equilibrium centrifugation) [Priestia megaterium]
pH optimum: 8-9 [Priestia megaterium]
pH range: 7.5-9.5 (rapid decrease in activity when the pH is raised above 9.5 or lowered below 7.5) [Priestia megaterium]
Temperature optimum: 45 °C [Priestia megaterium]
pH stability: 6.5-10 (highest stability when incubated at 24°C for 9 h) [Priestia megaterium]
Thermal stability: -20 °C (pH 8.4, protein concentration of 1 mg/ml, stable for at least 8 hours) [Priestia megaterium]; 5 °C (pH 8.4, protein concentration of 1 mg/ml, stable for at least 8 hours) [Priestia megaterium]; 24 °C (pH 8.4, protein concentration of 1 mg/ml, stable for at least 8 hours) [Priestia megaterium]; 37 °C (pH 8.4, protein concentration of 1 mg/ml, stable for at least 8 hours) [Priestia megaterium]; 45 °C (pH 8.4, protein concentration of 1 mg/ml, 70% of activity lost within 8 hours) [Priestia megaterium]; 60 °C (pH 8.4, protein concentration of 1 mg/ml, complete denaturation within 8 hours) [Priestia megaterium]
Storage: 4°C, 0.05 M phosphate buffer, pH 7.0, purified enzyme, stable for at least 3 months [Priestia megaterium]
Application: synthesis (production of 6-aminopenicillanate as precursor for the production of semi-synthetic beta-lactam derivatives) [Priestia megaterium]
Names used: penicillin G acylase [Priestia megaterium]; PGA [Priestia megaterium]

Kang, J.H.; Hwang, Y.; Yoo, O.J. Expression of penicillin G acylase gene from Bacillus megaterium ATCC 14945 in Escherichia coli and Bacillus subtilis (1991), J. Biotechnol., 17, 99-108.
Organisms: Priestia megaterium
Protein: strain ATCC 14945
Natural substrates and products: penicillin G + H2O -> 6-aminopenicillanic acid + phenylacetic acid
Substrates and products: 7-amino-desacetoxycephalosporanic acid + D-alpha-phenylglycine methylester -> ? (acylating activity); 7-aminocephalosporanic acid + D-alpha-phenylglycine methylester -> ? (acylating activity); cefamandole + H2O -> (6R,7R)-7-amino-3-{[(1-methyl-1H-tetrazol-5-yl)sulfanyl]methyl}-8-oxo-5-thia-1-azabicyclo[4.2.0]oct-2-ene-2-carboxylic acid + (2R)-hydroxy(phenyl)acetic acid; cephalexin + H2O -> (2R)-2-[(R)-[[(2R)-2-amino-2-phenylacetyl]amino](carboxy)methyl]-5-methyl-3,6-dihydro-2H-1,3-thiazine-4-carboxylic acid; cephaloglycin + H2O -> ?; cephaloridine + H2O -> (6R,7R)-7-amino-8-oxo-3-[(pyridin-1-ium-1-yl)methyl]-5-thia-1-azabicyclo[4.2.0]oct-2-ene-2-carboxylate + (thiophen-2-yl)acetic acid; cephalothin + H2O -> (6R,7R)-3-[(acetyloxy)methyl]-7-amino-8-oxo-5-thia-1-azabicyclo[4.2.0]oct-2-ene-2-carboxylic acid + (thiophen-2-yl)acetic acid; cephradine + H2O -> (2R)-amino(cyclohexa-1,4-dien-1-yl)acetic acid + (6R,7R)-7-amino-3-methyl-8-oxo-5-thia-1-azabicyclo[4.2.0]oct-2-ene-2-carboxylic acid; no activity with cephapirin, cefotaximen cephalosporin, and penicillin N
Specific activity: 0.19 µmol/min/mg (ampicillin as subsrate, purified enzyme, 37°C, pH 6.8); 0.23 µmol/min/mg (cephradine as subsrate, purified enzyme, 37°C, pH 6.8); 0.56 µmol/min/mg (cephalexin as subsrate, purified enzyme, 37°C, pH 6.8); 0.67 µmol/min/mg (cephaloglycin as subsrate, purified enzyme, 37°C, pH 6.8); 1.24 µmol/min/mg (cephaloridine as subsrate, purified enzyme, 37°C, pH 6.8); 1.36 µmol/min/mg (cefamandole as subsrate, purified enzyme, 37°C, pH 6.8); 1.58 µmol/min/mg (cephalothin as subsrate, purified enzyme, 37°C, pH 6.8); 1.86 µmol/min/mg (penicillin G as subsrate, purified enzyme, 37°C, pH 6.8)
Localisation: extracellular
Subunits: dimer (2 * 57000, SDS-PAGE, native mass by gel filtration)
Molecular weight: 57000 Da (2 * 57000, SDS-PAGE, native mass by gel filtration); 115000 Da (gel filtration)
Cloning: expressed in Escherichia coli and Bacillus subtilis, high expression rate of extracellular enzyme in Bacillus subtilis
Purification: from cell culture medium of transgenic Bacillus subtilis
Application: synthesis (production of 6-aminopenicillanate as precursor for the production of semi-synthetic beta-lactam derivatives)
Names used: penicillin G acylase; PGA

Yang, Y.; Biedendieck, R.; Wang, W.; Gamer, M.; Malten, M.; Jahn, D.; Deckwer, W.D. High yield recombinant penicillin G amidase production and export into the growth medium using Bacillus megaterium (2006), Microb. Cell Fact., 5, 36.
Organisms: Priestia megaterium
Protein: strain ATCC 14945, grown on buffered mineral medium containing calcium ions and defined amino acid supplements for optimal PGA production
Natural substrates and products: autoproteolytic processing of the alpha and beta subunit; penicillin G + H2O -> 6-aminopenicillanic acid + phenylacetic acid (function in nature not fully understood, possibly functions to degrade phenylacetylated compounds in order to generate phenylacetic acid which can be used as carbon source)
Substrates and products: 3-nitro-6-phenylacetaminobenzoic acid + H2O -> 6-nitrophenol + ?
Metals and ions: 2.5 mM CaCl2 in the medium is optimal for enzyme production
Localisation: extracellular
Post-translational modification: proteolytic modification (autoproteolytic cleavage which results in the formation of two subunits, the alpha and beta subunits range from residue 25 to 265 and from 266 to 802 with calculated molecular masses of 27753 Da and 61394 Da, respectively)
Variants: leader peptide was replaced by the Bacillus megaterium LipA counterpart, changing the signal peptide increases the amount of secreted enzyme
Subunits: dimer (1 * 27000 + 1 * 57000, alpha, beta subunits produced by autoproteolytic cleavage, SDS-PAGE); dimer (1 * 27753 + 1 * 61394, alpha,beta, calculated from the deduced amino acid sequence)
Molecular weight: 27000 Da (1 * 27000 + 1 * 57000, alpha, beta subunits produced by autoproteolytic cleavage, SDS-PAGE); 27753 Da (1 * 27753 + 1 * 61394, alpha,beta, calculated from the deduced amino acid sequence); 57000 Da (1 * 27000 + 1 * 57000, alpha, beta subunits produced by autoproteolytic cleavage, SDS-PAGE); 61394 Da (1 * 27753 + 1 * 61394, alpha,beta, calculated from the deduced amino acid sequence); 90000 Da
Cloning: expressed in Bacillus megaterium MS941, strain is deficient in the major extracellular protease NprM due to deletion of the corresponding gene, expressed in the newly constructed Bacillus megaterium YYBm1 strain, which has a xylose utilization deficiency, 7fold higher enzyme expression compared with host strain
Application: synthesis (production of 6-aminopenicillanate as precursor for the production of semi-synthetic beta-lactam derivatives)
Names used: penicillin G acylase; PGA

Basso, A.; Braiuca, P.; Cantone, S.; Ebert, C.; Linda, P.; Spizzo, P.; Caimi, P.; Hanefeld, U.; Degrassi, G.; Gardossi, L. In silico analysis of enzyme surface and glycosylation effect as a tool for efficient covalent immobilisation of CalB and PGA on Sepabeads (2007), Adv. Synth. Catal., 349, 877-886.
Organisms: Escherichia coli, Providencia rettgeri
Substrates and products: benzylpenicillin + H2O -> phenylacetic acid + 6-aminopenicillanate [Escherichia coli]; benzylpenicillin + H2O higher activity of enzyme immobilised on the amino support suggests that interactions occurring between the amino carrier and the glycan favours a more correct orientation of the protein making it accessible to substrates; products: phenylacetic acid + 6-aminopenicillanate [Providencia rettgeri]
Cloning: expressed in Escherichia coli [Providencia rettgeri]
Names used: penicillin G acylase [Escherichia coli, Providencia rettgeri]
Temperature Stability [°C]: 60 enzyme immobilized on epoxy polymer: 80% loss of activity after 30 min. Enzyme immobilized on amino polymers with short spacer arms: about 80% loss of activity after 60 min. Enzyme immobilized on amino polymers with long spacer arm: about 95% loss of activity after 5 min, about 80% loss of activity after 120 min. Native enzyme in solution: complete loss of activity after 5 min [Escherichia coli]; 60 enzyme immobilized on epoxy polymer: 90% loss of activity after 10 min. Enzyme immobilized on amino polymers with short spacer arms: about 65% loss of activity after 60 min, about 80% loss of activity after 180 min. Enzyme immobilized on amino polymers with long spacer arm: about 60% loss of activity after 60 min, about 80% loss of activity after 120 min. Native enzyme in solution: about 50% loss of activity after 45 min, about 90% loss of activity after 75 min [Providencia rettgeri]